vanillin aminotransferase
KEGG ortholog K24276
Symbol: VAMT
EC: 2.6.1.119

[Reactions catalysed]
4-Hydroxy-3-methoxy-benzaldehyde + L-Alanine <=> Vanillylamine + Pyruvate (R12622)

[Pathways]
Biosynthesis of various alkaloids (map00996)
Metabolic pathways (map01100)
Biosynthesis of secondary metabolites (map01110)

[Functional classification]
Enzymes > 2. Transferases > 2.6  Transferring nitrogenous groups > 2.6.1  Transaminases > 2.6.1.119  vanillin aminotransferase

[References]
Gururaj HB et al. Functional validation of Capsicum frutescens aminotransferase gene involved in vanillylamine biosynthesis using Agrobacterium mediated genetic transformation studies in Nicotiana tabacum and Capsicum frutescens calli cultures. Plant Sci 195:96-105 (2012) PMID:22921003
